SOX21-AS1 (Homo sapiens): relations recorded in Comparative Toxicogenomics Database

SOX21-AS1 is affected by entinostat [PMID 26272509]; mercury dibromide [PMID 26272509]; methylmercury chloride [PMID 23179753]; p-chloromercuribenzoic acid [PMID 26272509]; panobinostat [PMID 26272509]; phenylmercury acetate [PMID 26272509]; trichostatin A [PMID 26272509]; valproic acid [PMID 23179753, 26272509, 28001369].